RHEA:14033: glycerophosphoinositol inositolphosphodiesterase

Enzyme classification: EC 3.1.4.43, glycerophosphoinositol inositolphosphodiesterase
Equation: sn-glycero-3-phospho-1D-myo-inositol + H2O = 1D-myo-inositol 1-phosphate + glycerol + H(+)
Left side:
- sn-glycero-3-phospho-1D-myo-inositol [1-(sn-glycero-3-O-phosphonato)-1D-myo-inositol]: CHEBI:58444; formula C9H18O11P, charge -1; SMILES O=P([O-])(OC[C@H](O)CO)O[C@@H]1[C@H](O)[C@H](O)[C@@H](O)[C@H](O)[C@H]1O
- H2O [water]: CHEBI:15377; formula H2O, charge 0; SMILES O
Right side:
- 1D-myo-inositol 1-phosphate [1D-myo-inositol 1-phosphate(2−)]: CHEBI:58433; formula C6H11O9P, charge -2; SMILES O=P([O-])([O-])O[C@@H]1[C@H](O)[C@H](O)[C@@H](O)[C@H](O)[C@H]1O
- glycerol: CHEBI:17754; formula C3H8O3, charge 0; SMILES OCC(O)CO
- H(+) [hydron]: CHEBI:15378; formula H, charge 1; SMILES [H+]
Reaction SMILES (left to right): O=P([O-])(OC[C@H](O)CO)O[C@@H]1[C@H](O)[C@H](O)[C@@H](O)[C@H](O)[C@H]1O.[H]O[H]>>O=P([O-])([O-])O[C@@H]1[C@H](O)[C@H](O)[C@@H](O)[C@H](O)[C@H]1O.OCC(O)CO.[H+]
Status: approved, chemically balanced.
Gene Ontology function: GO:0047394 glycerophosphoinositol inositolphosphodiesterase activity
Cross-references: MetaCyc 3.1.4.43-RXN; KEGG R03331

Enzymes curated in Swiss-Prot (2 proteins, 2 organisms):
- Mus musculus (Mouse): Gdpd2, Glycerophosphodiester phosphodiesterase 3 (Q9ESM6; physiological direction left-to-right; experimental; PMID:19596859)
- Homo sapiens (Human): GDPD2, Glycerophosphodiester phosphodiesterase 3 (Q9HCC8; physiological direction left-to-right; by similarity)

Literature: PMID:192216, PMID:19596859
